Caption: Schematic pathway showing significatively differentially produced proteins in clone 2 strain compared to WT strain in gluconeogenesis and tricarboxylic acid cycle alongside WLP. Pathways were simplified to show only proteins of interest. Green arrows indicate protein overproduction and red arrows indicate underproduction in clone 2 strain compared to WT strain. The scores indicate the fold change values. IDH, isocitrate dehydrogenase; KGOR, 2-oxoglutarate ferredoxin oxidoreductase; PC, pyruvate carboxylase; PFOR, pyruvate ferredoxin oxidoreductase; PGI, glucose-6-phosphate isomerase.
Paper: Genome Sequence of Eubacterium limosum B2 and Evolution for Growth on a Mineral Medium with Methanol and CO2 as Sole Carbon Sources. Guillaume Pregnon, et al. Microorganisms. 2022 Sep;10(9):1790. PMC9503626, F11
Pathway figure: Genome Sequence of Eubacterium limosum B2 and Evolution for Growth on a Mineral Medium with Methanol and CO2 as Sole Carbon Sources
